Acetyl-CoA biosynthesis in Proteus mirabilis (strain HI4320)

Class: Metabolic intermediate biosynthesis

Sub-pathway: acetyl-CoA from acetate
Step 1 of 2: Acetate kinase, gene ackA (PMI1771), UniProt B4EZD9, EC 2.7.2.1
  acetate + ATP = acetyl phosphate + ADP [RHEA:11352]
  Cofactors: Mg(2+), Mn(2+)
  Location: Cytoplasm
  Evidence for the pathway: by sequence model
